microRNA: hsa-miR-8060
Species: Mus musculus
Database: miRTarBase
Content: experimentally tested microRNA to target interactions; genes are those of the organism named

Weak evidence from HITS-CLIP聽, PMID 24038734 (1):
Txlna
